Reaction: 3-dimethylallyl-4-hydroxybenzoate (MNXM101966) = 3-Dimethylallyl-4-hydroxybenzaldehyde (MNXM5517)
Not balanced or not checked.

The same reaction in each source database:
- KEGG: 3-Dimethylallyl-4-hydroxybenzaldehyde <=> 3-Dimethylallyl-4-hydroxybenzoate
- ModelSEED: 3-Dimethylallyl-4-hydroxybenzaldehyde = 3-Dimethylallyl-4-hydroxybenzoate

Names: R06763

Source identifiers: KEGG R06763, ModelSEED rxn04582
MetaNetX MNXR110515
